# TCA cycle (ubiquinol-0) (PW002023)

Organism: Escherichia coli K-12 MG1655
Source: ECMDB

## Reactions of these enzymes among the pathway's metabolites
1. Oxoglutaric acid + NAD + Coenzyme A => NADH + Carbon dioxide + Succinyl-CoA; enzyme: 2-oxoglutarate dehydrogenase E1 component (sucA), Dihydrolipoyl dehydrogenase (lpdA), Dihydrolipoyllysine-residue succinyltransferase component of 2-oxoglutarate dehydrogenase complex (sucB)
2. Succinyl-CoA + Adenosine diphosphate + Phosphate + ADP => Adenosine triphosphate + Coenzyme A + Succinic acid; enzyme: Succinyl-CoA ligase [ADP-forming] subunit alpha (sucD), Succinyl-CoA ligase [ADP-forming] subunit beta (sucC)
3. Succinyl-CoA + Adenosine diphosphate + Phosphate => Adenosine triphosphate + Coenzyme A + Succinic acid; enzyme: Succinyl-CoA ligase [ADP-forming] subunit alpha (sucD), Succinyl-CoA ligase [ADP-forming] subunit beta (sucC)
4. Citric acid <=> cis-Aconitic acid + Water (R01325; PMID 21988831); enzyme: Aconitate hydratase 1 (acnA), Aconitate hydratase 2 (acnB)
5. Water + cis-Aconitic acid <=> Citric acid; enzyme: Aconitate hydratase 1 (acnA), Aconitate hydratase 2 (acnB)
6. cis-Aconitic acid + Water => D-threo-Isocitric acid; enzyme: Aconitate hydratase 1 (acnA), Aconitate hydratase 2 (acnB)
7. D-threo-Isocitric acid + NADP => Carbon dioxide + NADPH + Oxoglutaric acid; enzyme: Isocitrate dehydrogenase [NADP] (icd)
8. Oxalacetic acid + Water + Acetyl-CoA => Citric acid + Coenzyme A + Hydrogen Ion; enzyme: Citrate synthase (gltA)
9. Fumaric acid + Water => L-Malic acid; enzyme: Fumarate hydratase class I, aerobic (fumA), Fumarate hydratase class I, anaerobic (fumB), Fumarate hydratase class II (fumC)
10. L-Malic acid => Fumaric acid + Water (PMID 22102590); enzyme: Fumarate hydratase class I, aerobic (fumA)
11. L-Malic acid + NAD => Oxalacetic acid + NADH (PMID 22102590); enzyme: Malate dehydrogenase (mdh)
12. L-Malic acid + Quinone => Oxalacetic acid + Hydroquinone; enzyme: Malate:quinone oxidoreductase (mqo)

## Proteins
2-oxoglutarate dehydrogenase E1 component (sucA, b0726, P0AFG3); Aconitate hydratase 1 (acnA, b1276, P25516); Aconitate hydratase 2 (acnB, b0118, P36683); Citrate synthase (gltA, b0720, P0ABH7); Dihydrolipoyl dehydrogenase (lpdA, b0116, P0A9P0); Dihydrolipoyllysine-residue succinyltransferase component of 2-oxoglutarate dehydrogenase complex (sucB, b0727, P0AFG6); Fumarate hydratase class I, aerobic (fumA, b1612, P0AC33); Fumarate hydratase class I, anaerobic (fumB, b4122, P14407); Fumarate hydratase class II (fumC, b1611, P05042); Isocitrate dehydrogenase [NADP] (icd, b1136, P08200); Malate dehydrogenase (mdh, b3236, P61889); Malate:quinone oxidoreductase (mqo, b2210, P33940); Succinate dehydrogenase cytochrome b556 subunit (sdhC, b0721, P69054); Succinate dehydrogenase flavoprotein subunit (sdhA, b0723, P0AC41); Succinate dehydrogenase hydrophobic membrane anchor subunit (sdhD, b0722, P0AC44); Succinate dehydrogenase iron-sulfur subunit (sdhB, b0724, P07014); Succinyl-CoA ligase [ADP-forming] subunit alpha (sucD, b0729, P0AGE9); Succinyl-CoA ligase [ADP-forming] subunit beta (sucC, b0728, P0A836)

## Metabolites
ADP; Acetyl-CoA; Adenosine triphosphate; Carbon dioxide; Citric acid; Coenzyme A; D-threo-Isocitric acid; FAD; Fumaric acid; Hydrogen ion; Hydroquinone; L-Malic acid; NAD; NADH; NADP; NADPH; Oxalacetic acid; Oxoglutaric acid; Phosphate; Quinone; Succinic acid; Succinyl-CoA; Ubiquinone-0; Water; cis-Aconitic acid; ferroheme b